# Uliana1 (PW244655)

Organism: Saccharomyces cerevisiae
Category: Metabolic

## Compounds and other labels in the diagram
Glucose 1-phosphate; Uridine diphosphate glucose